# Pyruvate dehydrogenase E1 heterotetramer
Organism: Homo sapiens
Complex Portal accession: CPX-376
Also called: pyruvate dehydrogenase E1 complex; E1; PDHE1; pyruvate dehydrogenase (E1); E1p
Assembly: Heterotetramer

The pyruvate dehydrogenase complex (PDC) catalyzes the overall conversion of pyruvate to acetyl-CoA and CO(2). Eukaryotic PDC is a highly organized multienzyme complex with the core structure formed by 60 subunits of dihydrolipoamide acetyltransferase (E2) and 12 monomers of dihydrolipoamide dehydrogenase-binding protein (E3BP) to which other components of the complex are bound: 20-30 heterotetramers (alpha2beta2) of pyruvate dehydrogenase (E1), 6-12 homodimers of dihydrolipoamide dehydrogenase (E3), 1-2 homo (or hetero) dimers of pyruvate dehydrogenase kinase and 2-3 heterodimers of phosphopyruvate dehydrogenase phosphatase. E1 catalyzes the first irreversible and rate-limiting step in the PDC catalyzed reactions, i.e. the thiamine pyrophosphate (TPP)-dependent decarboxylation of pyruvic acid with formation of 2-a-hydroxyethylidene-TPP and carbon dioxide and reductive acetylation of lipoyl moieties of E2. Heterotetrameric E1 has two active sites that interact with each other during catalysis, each using TPP and magnesium ion as cofactors and each formed on the interface between the alpha and beta subunits.

Properties: Molecular mass = 154 kDa

Gene Ontology: pyruvate dehydrogenase (acetyl-transferring) activity (GO:0004739); acetyl-CoA biosynthetic process from pyruvate (GO:0006086); pyruvate dehydrogenase complex (GO:0045254)

Components:
magnesium(2+) (CHEBI:18420), 2 copies
thiamine(1+) diphosphate(3-) (CHEBI:58937), 3 copies
PDHA1 (Pyruvate dehydrogenase E1 component subunit alpha, somatic form, mitochondrial, UniProt P08559), 2 copies
PDHB (Pyruvate dehydrogenase E1 component subunit beta, mitochondrial, UniProt P11177), 2 copies

EC: 1.2.4.1
Reactome: R-HSA-69968
PDB structures: 3exh, 3exe, 3exi, 2ozl, 3exg, 3exf, 1ni4
Evidence: physical interaction evidence used in manual assertion (ECO:0000353); intact:EBI-1035902
References: PMID 11795479, PMID 11752427